A KEGG ortholog group

This ortholog is protein SCAI.
KEGG ortholog K28475
Symbol: SCAI

[Genes in model organisms]
  Homo sapiens (human): SCAI
  Drosophila melanogaster (fruit fly): CG13293
  Arabidopsis thaliana (thale cress): AT3G03570, AT4G40050
  Oryza sativa japonica (Japanese rice): 136351137, 4347334, 4347932
